Curated chemical-gene interactions, Comparative Toxicogenomics Database (part 1 of 2)
Organism: Mus musculus

The compound results in decreased expression of protein:
- Itgam, Itgax (PMID 28811679)
- Esr1 (PMID 12927369)
- Gnrh1 (PMID 19362103)
- Socs3 (PMID 32044397)

The compound results in increased expression of mRNA:
- Esr1, Hoxa10, Muc1 (PMID 30061528)
- Cyp17a1 (PMID 17158782)

The compound results in decreased expression of mRNA:
- Lif, Pgr (PMID 30061528)
- Lpl (PMID 17974624)
- Tlr9 (PMID 28811679)

The compound results in increased expression of protein:
- Muc1, Trpv6 (PMID 30061528)
- Cd36 (PMID 27358406)

The compound binds to protein:
- Esr1, Esr2 (PMID 19913605)

The compound results in decreased phosphorylation of protein:
- Jak2, Stat3 (PMID 32044397)

The compound results in decreased expression of mRNA alternative form:
- Esr2 (PMID 28356238)

Interactions in context:
- the compound inhibits the reaction [bisphenol A results in decreased expression of ACVR2B mRNA] (PMID 14994273)
- the compound inhibits the reaction [bisphenol F results in increased phosphorylation of AKT1 protein] (PMID 34147605)
- the compound inhibits the reaction [Estradiol results in increased phosphorylation of AKT1 protein] (PMID 25461906)
- the compound inhibits the reaction [tetrachlorodian results in increased expression of AKT1 mRNA] (PMID 37992829)
- the compound inhibits the reaction [4,4'-bisphenol F results in decreased expression of ARG1 mRNA] (PMID 32044397)
- the compound inhibits the reaction [4,4'-bisphenol F results in decreased expression of ARG1 protein] (PMID 32044397)
- the compound inhibits the reaction [Ethinyl Estradiol results in increased expression of ASNS mRNA] (PMID 16467188)
- the compound inhibits the reaction [Tetrachlorodibenzodioxin results in increased expression of ASNS mRNA] (PMID 16467188)
- the compound inhibits the reaction [Ethinyl Estradiol results in increased expression of ATF4 mRNA] (PMID 16467188)
- the compound inhibits the reaction [Tetrachlorodibenzodioxin results in increased expression of ATF4 mRNA] (PMID 16467188)
- [the compound co-treated with Estradiol] results in decreased expression of ATP5D mRNA (PMID 37657410)
- the compound inhibits the reaction [bisphenol A results in decreased expression of BMP7 mRNA] (PMID 14994273)
- the compound inhibits the reaction [bisphenol A results in increased expression of CCKAR mRNA] (PMID 26789235)
- the compound inhibits the reaction [Genistein results in increased expression of CCKAR mRNA] (PMID 31593742)
- the compound inhibits the reaction [isoliquiritigenin results in increased expression of CCKAR mRNA] (PMID 27702603)
- the compound inhibits the reaction [Raloxifene Hydrochloride inhibits the reaction [IL1B protein results in increased expression of CCL20 protein]] (PMID 24722370)
- 2-(2-amino-3-methoxyphenyl)-4H-1-benzopyran-4-one inhibits the reaction [[the compound co-treated with bisphenol A] results in decreased expression of CCND1 mRNA] (PMID 28446726)
- [the compound co-treated with bisphenol A] results in decreased expression of CCND1 mRNA (PMID 28446726)
- the compound inhibits the reaction [Estradiol affects the expression of CCND1 mRNA] (PMID 9094091)
- GPER1 protein affects the reaction [[the compound co-treated with bisphenol A] results in decreased expression of CCND1 mRNA] (PMID 28446726)
- RTKI cpd inhibits the reaction [[the compound co-treated with bisphenol A] results in decreased expression of CCND1 mRNA] (PMID 28446726)
- the compound inhibits the reaction [Estradiol affects the expression of CCND3 mRNA] (PMID 9094091)
- Tamoxifen inhibits the reaction [the compound results in increased expression of CD36 protein] (PMID 27358406)
- the compound inhibits the reaction [Genistein results in increased expression of CD44 mRNA] (PMID 22553218)
- the compound inhibits the reaction [Diethylhexyl Phthalate inhibits the reaction [[CSF2 protein co-treated with IL4 protein] results in increased expression of CD86 protein]] (PMID 21538406)
- the compound inhibits the reaction [Diazinon results in increased expression of CEBPA protein] (PMID 33872936)
- the compound inhibits the reaction [phoxim results in increased expression of CEBPA protein] (PMID 33872936)
- the compound inhibits the reaction [terbufos results in increased expression of CEBPA protein] (PMID 33872936)
- the compound inhibits the reaction [tolclofos-methyl results in increased expression of CEBPA protein] (PMID 33872936)
- the compound inhibits the reaction [Diethylhexyl Phthalate inhibits the reaction [[CSF2 protein co-treated with IL4 protein] results in increased expression of LY75 protein]] (PMID 21538406)
- the compound inhibits the reaction [dioscin results in increased expression of CTNNB1 mRNA] (PMID 24742230)
- the compound inhibits the reaction [Estradiol inhibits the reaction [Halothane results in increased expression of CXCL1 mRNA]] (PMID 21501669)
- the compound inhibits the reaction [bazedoxifene inhibits the reaction [lipopolysaccharide, E. coli O26-B6 results in increased expression of CXCL10 mRNA]] (PMID 19533603)
- the compound inhibits the reaction [Estradiol inhibits the reaction [Dimethoate results in increased expression of CXCL10 mRNA]] (PMID 23943137)
- the compound inhibits the reaction [Ospemifene inhibits the reaction [lipopolysaccharide, E. coli O26-B6 results in increased expression of CXCL10 mRNA]] (PMID 19533603)
- the compound inhibits the reaction [Genistein results in increased expression of CXCL15 mRNA] (PMID 22553218)
- the compound inhibits the reaction [Estradiol inhibits the reaction [Halothane results in increased expression of CXCL2 mRNA]] (PMID 21501669)
- the compound inhibits the reaction [DDT results in increased expression of CYP17A1 mRNA] (PMID 23684557)
- the compound inhibits the reaction [Estradiol promotes the reaction [Tetrachlorodibenzodioxin results in increased activity of CYP1A1 protein]] (PMID 12093619)
- the compound inhibits the reaction [Estradiol results in increased expression of CYP1B1 mRNA] (PMID 16280380)
- [Androstanols co-treated with the compound] inhibits the reaction [DDT results in increased expression of CYP2B10 mRNA] (PMID 23684557)
- the compound inhibits the reaction [Estradiol results in increased expression of CYP2C29 mRNA] (PMID 16280380)
- the compound inhibits the reaction [Methoxychlor results in increased expression of CYP2C29 mRNA] (PMID 16280380)
- the compound inhibits the reaction [cyhalothrin results in increased expression of DLG4 protein] (PMID 26969072)
- the compound inhibits the reaction [bisphenol A results in decreased expression of DNMT1 mRNA] (PMID 22131059)
- the compound inhibits the reaction [bisphenol A results in increased expression of DNMT1 mRNA] (PMID 30892605)
- the compound inhibits the reaction [bisphenol A results in decreased expression of DNMT3A mRNA] (PMID 22131059)
- the compound inhibits the reaction [bisphenol A results in decreased expression of DNMT3B mRNA] (PMID 22131059)
- the compound inhibits the reaction [bisphenol A results in increased expression of DNMT3B mRNA] (PMID 30892605)
- the compound inhibits the reaction [bisphenol A results in decreased expression of DNMT3L mRNA] (PMID 22131059)
- the compound inhibits the reaction [DDT results in increased expression of E2F1 mRNA] (PMID 23684557)
- the compound inhibits the reaction [bisphenol A results in increased expression of EGR1 mRNA] (PMID 25461906)
- the compound inhibits the reaction [bisphenol A results in increased expression of EGR1 protein] (PMID 25461906)
- the compound inhibits the reaction [Estradiol results in increased expression of EGR1 mRNA] (PMID 25461906)
- the compound inhibits the reaction [Estradiol results in increased expression of EGR1 protein] (PMID 25461906)
- 4-tert-octylphenol inhibits the reaction [the compound results in increased expression of ESR1 mRNA] (PMID 30061528)
- [bisphenol A co-treated with the compound] results in increased expression of ESR1 mRNA (PMID 12927369)
- bisphenol A inhibits the reaction [the compound results in increased expression of ESR1 mRNA] (PMID 30061528)
- ESR1 protein mutant form affects the susceptibility to the compound (PMID 21873215)
- Estradiol inhibits the reaction [the compound results in increased expression of ESR1 mRNA] (PMID 30061528)
- the compound binds to and results in decreased activity of ESR1 protein (PMID 18417718)
- the compound binds to and results in increased activity of ESR1 protein mutant form (PMID 21873215, 23213263)
- the compound inhibits the reaction [4-tert-octylphenol results in decreased expression of ESR1 mRNA] (PMID 23557686)
- the compound inhibits the reaction [bisphenol A results in increased activity of ESR1 protein] (PMID 26944108)
- the compound inhibits the reaction [cyhalothrin results in increased expression of ESR1] (PMID 26969072)
- the compound inhibits the reaction [Diarylheptanoids binds to and affects the transport of ESR1 protein] (PMID 23552522)
- the compound inhibits the reaction [Diethylstilbestrol results in increased activity of ESR1 protein] (PMID 26944108)
- the compound inhibits the reaction [dioscin results in increased expression of ESR1 protein] (PMID 24742230)
- the compound inhibits the reaction [ESR1 protein promotes the reaction [Estradiol results in increased expression of LPL mRNA]] (PMID 17974624)
- the compound inhibits the reaction [Estradiol binds to and affects the transport of ESR1 protein] (PMID 23552522)
- the compound inhibits the reaction [Estradiol binds to and results in increased activity of ESR1 protein] (PMID 20209442)
- the compound inhibits the reaction [Estradiol results in increased expression of ESR1 mRNA] (PMID 15236189, 16280380, 23552522)
- the compound inhibits the reaction [Estrogens results in increased expression of ESR1 protein] (PMID 25819109)
- the compound inhibits the reaction [[notoginsenoside R1 co-treated with Lipopolysaccharides] results in increased expression of ESR1 protein] (PMID 23170834)
- the compound inhibits the reaction [octylphenol results in increased activity of ESR1 protein] (PMID 18417718)
- the compound inhibits the reaction [tetrachlorodian results in increased expression of ESR1 mRNA] (PMID 37992829)
- the compound inhibits the reaction [tributyltin results in decreased expression of ESR1 protein] (PMID 25819109)
- the compound promotes the reaction [bisphenol A results in decreased expression of ESR1 protein] (PMID 12927369)
- the compound promotes the reaction [Estradiol results in increased expression of ESR1 protein] (PMID 19340542)
- Estradiol inhibits the reaction [the compound results in decreased expression of ESR2 mRNA alternative form] (PMID 28356238)
- the compound inhibits the reaction [dioscin results in increased expression of ESR2 protein] (PMID 24742230)
- the compound inhibits the reaction [ESR2 protein promotes the reaction [Estradiol results in increased expression of LPL mRNA]] (PMID 17974624)
- the compound inhibits the reaction [Estrogens results in increased activity of ESR2 protein polymorphism] (PMID 28013213)
- the compound inhibits the reaction [[[INS protein co-treated with 1-Methyl-3-isobutylxanthine co-treated with Dexamethasone] co-treated with bisphenol A] results in increased activity of ESR2 protein] (PMID 26944108)
- the compound inhibits the reaction [sodium arsenite results in increased expression of ESR2 mRNA] (PMID 30684567)
- the compound inhibits the reaction [sodium arsenite results in increased expression of ESR2 protein] (PMID 30684567)
- the compound inhibits the reaction [bisphenol A glucuronide results in increased expression of FABP4 protein] (PMID 26018136)
- the compound inhibits the reaction [Diosgenin results in decreased expression of FABP4 mRNA] (PMID 26408789)
- the compound inhibits the reaction [Diazinon results in increased expression of FAS mRNA] (PMID 33872936)
- the compound inhibits the reaction [phoxim results in increased expression of FAS mRNA] (PMID 33872936)
- the compound inhibits the reaction [terbufos results in increased expression of FAS mRNA] (PMID 33872936)
- the compound inhibits the reaction [tolclofos-methyl results in increased expression of FAS mRNA] (PMID 33872936)
- the compound inhibits the reaction [bisphenol A results in increased expression of FGF18 mRNA] (PMID 30892605)
- the compound inhibits the reaction [bisphenol A results in increased expression of FGF9 mRNA] (PMID 30892605)
- bisphenol A promotes the reaction [[the compound co-treated with Bucladesine] results in increased methylation of FKBP5 intron] (PMID 26427651)
- [Bucladesine co-treated with the compound] results in decreased expression of FKBP5 mRNA (PMID 26427651)
- [Bucladesine co-treated with the compound] results in decreased expression of FKBP5 protein (PMID 26427651)
- Estradiol inhibits the reaction [[Bucladesine co-treated with the compound] results in decreased expression of FKBP5 mRNA] (PMID 26427651)
- [the compound co-treated with Bucladesine] results in increased methylation of FKBP5 intron (PMID 26427651)
- 2-(2-amino-3-methoxyphenyl)-4H-1-benzopyran-4-one inhibits the reaction [[the compound co-treated with bisphenol A] results in increased expression of FOS mRNA] (PMID 28446726)
- [the compound co-treated with bisphenol A] results in increased expression of FOS mRNA (PMID 28446726)
- the compound inhibits the reaction [bisphenol A results in increased expression of FOS mRNA] (PMID 21813366)
- the compound inhibits the reaction [DDT results in increased expression of FOS mRNA] (PMID 23684557)
- GPER1 protein affects the reaction [[the compound co-treated with bisphenol A] results in increased expression of FOS mRNA] (PMID 28446726)
- RTKI cpd inhibits the reaction [[the compound co-treated with bisphenol A] results in increased expression of FOS mRNA] (PMID 28446726)
- the compound inhibits the reaction [Estradiol results in decreased expression of FOXA1 mRNA] (PMID 37657410)
- the compound inhibits the reaction [tetrachlorodian results in increased expression of FSHR mRNA] (PMID 37992829)
- the compound inhibits the reaction [Estradiol results in increased expression of G6PDX mRNA] (PMID 10433208)
- the compound affects the reaction [2,3',4,4',5-pentachlorobiphenyl affects the expression of GNRH1 protein] (PMID 19362103)
- the compound affects the reaction [2,4,4',5-tetrachlorobiphenyl affects the expression of GNRH1 protein] (PMID 19362103)
- the compound affects the reaction [2,4,5,2',4',5'-hexachlorobiphenyl affects the expression of GNRH1 protein] (PMID 19362103)
- the compound inhibits the reaction [Chlorpyrifos results in increased secretion of GNRH1 protein] (PMID 12088877)
- the compound inhibits the reaction [Estradiol results in decreased expression of GNRH1 mRNA] (PMID 10537130)
- the compound inhibits the reaction [Methoxychlor results in increased secretion of GNRH1 protein] (PMID 12088877)
- the compound inhibits the reaction [bisphenol A results in increased expression of GPER1 mRNA] (PMID 37084542)
- the compound inhibits the reaction [notoginsenoside R1 inhibits the reaction [Lipopolysaccharides results in decreased expression of GSK3B protein modified form]] (PMID 23170834)
- the compound inhibits the reaction [bisphenol AF results in decreased expression of H2AX protein] (PMID 36098747)
- the compound inhibits the reaction [Mestranol results in decreased expression of H2AX protein] (PMID 36098747)
- the compound inhibits the reaction [bisphenol F results in increased expression of HIF1A protein] (PMID 34147605)
- the compound inhibits the reaction [bisphenol F results in increased expression of HK2 protein] (PMID 34147605)
- 4-tert-octylphenol inhibits the reaction [the compound results in increased expression of HOXA10 mRNA] (PMID 30061528)
- bisphenol A inhibits the reaction [the compound results in increased expression of HOXA10 mRNA] (PMID 30061528)
- Estradiol inhibits the reaction [the compound results in increased expression of HOXA10 mRNA] (PMID 30061528)
- [the compound co-treated with 4-tert-octylphenol] results in decreased expression of HOXA10 mRNA (PMID 30061528)
- [the compound co-treated with bisphenol A] results in decreased expression of HOXA10 mRNA (PMID 30061528)
- the compound inhibits the reaction [Estradiol results in decreased expression of HOXA10 mRNA] (PMID 30061528)
- the compound inhibits the reaction [Genistein results in decreased expression of HOXA13 mRNA] (PMID 21810550)
- the compound inhibits the reaction [Genistein results in decreased expression of HOXA9 mRNA] (PMID 21810550)
- the compound inhibits the reaction [bisphenol AF results in decreased expression of HSD3B1 protein] (PMID 36098747)
- the compound inhibits the reaction [Mestranol results in decreased expression of HSD3B1 protein] (PMID 36098747)
- the compound inhibits the reaction [Estradiol results in increased expression of HSF1 mRNA] (PMID 12927369)
- the compound inhibits the reaction [bisphenol A results in increased expression of HSP90AA1 protein] (PMID 11568360)
- the compound inhibits the reaction [Estradiol results in increased expression of HSP90AA1 protein] (PMID 11568360)
- the compound inhibits the reaction [bisphenol A results in increased expression of HSP90B1 protein] (PMID 11568360)
- the compound inhibits the reaction [Estradiol results in increased expression of HSP90B1 protein] (PMID 11568360)
- the compound inhibits the reaction [bisphenol A results in increased expression of HSPA1B mRNA] (PMID 12927369)
- the compound inhibits the reaction [Estradiol results in increased expression of HSPA1B mRNA] (PMID 12927369)
- [Chlordecone co-treated with the compound] results in increased expression of HSPA5 protein (PMID 17640991)
- the compound inhibits the reaction [Estradiol inhibits the reaction [Halothane results in increased expression of ICAM1 mRNA]] (PMID 21501669)
- the compound inhibits the reaction [Estradiol results in decreased expression of ICAM5 mRNA] (PMID 26789235)
- the compound inhibits the reaction [Estradiol results in increased expression of ID1 mRNA] (PMID 20031206)
- the compound inhibits the reaction [bisphenol A results in decreased methylation of IGF2R gene] (PMID 22131059)
- the compound inhibits the reaction [Estradiol inhibits the reaction [Halothane results in increased expression of IL17A protein]] (PMID 21501669)
- [the compound co-treated with Mifepristone] inhibits the reaction [[Progesterone co-treated with Estrogens] inhibits the reaction [Lipopolysaccharides results in increased expression of IL18 mRNA]] (PMID 17850464)
- the compound inhibits the reaction [bisphenol A results in increased expression of IL1B mRNA] (PMID 28500084)
- the compound inhibits the reaction [bisphenol F results in increased secretion of IL1B protein] (PMID 34147605)
- the compound inhibits the reaction [Estradiol inhibits the reaction [Dimethoate results in increased expression of IL1B mRNA]] (PMID 23943137)
- the compound inhibits the reaction [Estradiol inhibits the reaction [Halothane results in increased expression of IL1B mRNA]] (PMID 21501669)
- the compound inhibits the reaction [Raloxifene Hydrochloride inhibits the reaction [IL1B protein results in increased phosphorylation of and affects the localization of RELA protein]] (PMID 24722370)
- the compound inhibits the reaction [bazedoxifene inhibits the reaction [lipopolysaccharide, E. coli O26-B6 results in increased expression of IL6 mRNA]] (PMID 19533603)
- the compound inhibits the reaction [bisphenol A results in increased expression of IL6 mRNA] (PMID 28500084)
- the compound inhibits the reaction [bisphenol A results in increased secretion of IL6 protein] (PMID 25047101)
- the compound inhibits the reaction [bisphenol F results in increased secretion of IL6 protein] (PMID 34147605)
- the compound inhibits the reaction [Estradiol inhibits the reaction [Dimethoate results in increased expression of IL6 mRNA]] (PMID 23943137)
- the compound inhibits the reaction [Estradiol inhibits the reaction [Halothane results in increased expression of IL6 mRNA]] (PMID 21501669)
- the compound inhibits the reaction [Estradiol inhibits the reaction [Lipopolysaccharides results in increased secretion of IL6 protein]] (PMID 24771768)
- the compound inhibits the reaction [Ospemifene inhibits the reaction [lipopolysaccharide, E. coli O26-B6 results in increased expression of IL6 mRNA]] (PMID 19533603)
- the compound inhibits the reaction [Resveratrol inhibits the reaction [Lipopolysaccharides results in increased secretion of IL6 protein]] (PMID 24771768)
- the compound inhibits the reaction [tributyltin promotes the reaction [Glucose results in increased secretion of INS1 protein]] (PMID 28180948)
- the compound inhibits the reaction [4,4',4''-(4-propyl-((1)H)-pyrazole-1,3,5-triyl) tris-phenol results in increased expression of INS2 protein] (PMID 18446233)
- the compound inhibits the reaction [bisphenol A results in increased expression of INS2 protein] (PMID 18446233)
- the compound inhibits the reaction [Estradiol results in increased expression of INS2 protein] (PMID 18446233)
- the compound inhibits the reaction [4,4'-bisphenol F results in increased phosphorylation of JAK2 protein] (PMID 32044397)
- the compound inhibits the reaction [Estradiol results in increased expression of KRT4 mRNA] (PMID 37657410)
- the compound inhibits the reaction [tetrachlorodian results in increased expression of LHR mRNA] (PMID 37992829)
- the compound promotes the reaction [Estradiol results in decreased expression of LIF mRNA] (PMID 30061528)
- the compound inhibits the reaction [bisphenol A glucuronide results in increased expression of LPL protein] (PMID 26018136)
- the compound inhibits the reaction [Diazinon results in increased expression of LPL mRNA] (PMID 33872936)
- the compound inhibits the reaction [Estradiol results in increased expression of LPL mRNA] (PMID 17974624)
- the compound inhibits the reaction [phoxim results in increased expression of LPL mRNA] (PMID 33872936)
- the compound inhibits the reaction [terbufos results in increased expression of LPL mRNA] (PMID 33872936)
- the compound inhibits the reaction [tolclofos-methyl results in increased expression of LPL mRNA] (PMID 33872936)
- the compound inhibits the reaction [dioscin results in increased expression of LRP5 mRNA] (PMID 24742230)
- the compound inhibits the reaction [1,7-diphenyl-5-heptene-3-one results in increased expression of LTF mRNA] (PMID 19654927)
- the compound inhibits the reaction [Chlordecone results in increased expression of LTF mRNA] (PMID 9607801)
- the compound inhibits the reaction [Estradiol results in increased expression of LTF mRNA] (PMID 10433208, 17640991, 19654927)
- the compound inhibits the reaction [o,p'-DDT results in increased expression of LTF mRNA] (PMID 9607801)
- the compound inhibits the reaction [Ethinyl Estradiol results in increased expression of MANF mRNA] (PMID 16467188)
- the compound inhibits the reaction [Tetrachlorodibenzodioxin results in increased expression of MANF mRNA] (PMID 16467188)
- the compound affects the reaction [sodium arsenite affects the expression of MAPK1 mRNA] (PMID 30684567)
- the compound affects the reaction [sodium arsenite affects the expression of MAPK1 protein] (PMID 30684567)
- the compound inhibits the reaction [4-nonylphenol results in increased phosphorylation of MAPK1 protein] (PMID 28849599)
- the compound inhibits the reaction [bisphenol A results in increased activity of MAPK1 protein] (PMID 24495410)
- the compound inhibits the reaction [bisphenol A results in increased phosphorylation of MAPK1 protein] (PMID 28849599)
- the compound inhibits the reaction [Diethylstilbestrol results in increased phosphorylation of MAPK1 protein] (PMID 28849599)
- the compound inhibits the reaction [Estradiol results in increased phosphorylation of MAPK1 protein] (PMID 21278053, 25461906, 28849599)
- the compound inhibits the reaction [octylphenol results in increased phosphorylation of MAPK1 protein] (PMID 18417718)
- the compound inhibits the reaction [tetrachlorodian results in increased expression of MAPK1 mRNA] (PMID 37992829)
- the compound promotes the reaction [bisphenol A results in increased phosphorylation of MAPK1 protein] (PMID 28446726)
- the compound affects the reaction [sodium arsenite affects the expression of MAPK3 mRNA] (PMID 30684567)
- the compound affects the reaction [sodium arsenite affects the expression of MAPK3 protein] (PMID 30684567)
- the compound inhibits the reaction [4-nonylphenol results in increased phosphorylation of MAPK3 protein] (PMID 28849599)
- the compound inhibits the reaction [bisphenol A results in increased activity of MAPK3 protein] (PMID 24495410)
- the compound inhibits the reaction [bisphenol A results in increased phosphorylation of MAPK3 protein] (PMID 28849599)
- the compound inhibits the reaction [Diethylstilbestrol results in increased phosphorylation of MAPK3 protein] (PMID 28849599)
- the compound inhibits the reaction [Estradiol results in increased phosphorylation of MAPK3 protein] (PMID 21278053, 25461906, 28849599)
- the compound inhibits the reaction [octylphenol results in increased phosphorylation of MAPK3 protein] (PMID 18417718)
- the compound inhibits the reaction [tetrachlorodian results in increased expression of MAPK3 mRNA] (PMID 37992829)
- the compound promotes the reaction [bisphenol A results in increased phosphorylation of MAPK3 protein] (PMID 28446726)
- the compound inhibits the reaction [tetrachlorodian results in increased expression of MAPK6 mRNA] (PMID 37992829)
- the compound inhibits the reaction [tetrachlorodian results in increased expression of MAPK8 mRNA] (PMID 37992829)

Compound: Fulvestrant (MeSH D000077267)
